Relations of Homo sapiens SKAP1-AS1 in Comparative Toxicogenomics Database, through Pathway Commons
This database curates links between chemicals and genes. Its gene-to-gene pairs are inferred by rule, often only because both genes are linked to the same chemical, so the cited papers may not show a direct effect.

SKAP1-AS1 controls expression of SKAP1 [PMID 33656867].
SKAP1-AS1 is affected by ozone [PMID 33656867].